A human signalling or metabolic network element (an asterisk marks a variant)

Definition
Env -> (CXCR4,CCR5) -> GNAI

Steps
Step 1: Env (env) activates (CXCR4,CCR5).
Step 2: (CXCR4,CCR5) activates GNAI (GNAI1, GNAI2, GNAI3).

Perturbants
- K19287 (Env)  gp160; HIV-1 envelope glycoprotein gp160

Genes
- CXCR4; C-X-C motif chemokine receptor 4 (GeneID 7852)
- CCR5; C-C motif chemokine receptor 5 (gene/pseudogene) (GeneID 1234)
- GNAI1; G protein subunit alpha i1 (GeneID 2770)
- GNAI2; G protein subunit alpha i2 (GeneID 2771)
- GNAI3; G protein subunit alpha i3 (GeneID 2773)

The network described above: HIV gp120 to CXCR4-GNAI-PI3K-BAD signaling pathway
KEGG network element N00431, Homo sapiens
Type: Pathogen

Network maps
- Chemokine signaling (nt06533)
- Human immunodeficiency virus 1 (HIV-1) (nt06161)

Pathways
- Human immunodeficiency virus 1 infection (hsa05170)

Diseases
- HIV infection (H01563)

References
- Wu Y and Yoder A. Chemokine coreceptor signaling in HIV-1 infection and pathogenesis. PLoS Pathog 5:e1000520 (2009) doi:10.1371/journal.ppat.1000520
- Choi WT et al. Drug discovery research targeting the CXC chemokine receptor 4 (CXCR4). J Med Chem 55:977-94 (2012) doi:10.1021/jm200568c
